Pathway figure: Network pharmacology for genes determining cellular responsiveness to As2O3 using Ingenuity Pathway Analysis
Paper: Multifactorial Modes of Action of Arsenic Trioxide in Cancer Cells as Analyzed by Classical and Network Pharmacology. Mona Dawood, et al. Front Pharmacol. 2018;9:143. PMC5835320, F6
Automatic matches of the figure's words to Homo sapiens gene names (unchecked): ACAA2, COX11, ANXA3, MRPL37, PRIM2, NXN, RYR3, ARHGAP19, SPDEF, CCND1, TFDP2, MYC, BACH2, SH3BP2, CNTRL, CPD, NFKB1, ID1, IRF2, IKZF1, TCF7L2, TCF19, CMTM4, IGFBP1, COASY, AURKB, STMN1, ABLIM1, ACTR2, TACC2, NDC80, SF3A1, CD52, PRR3, MYL3, PKP3, GCA, PLS1, RBBP4, GRB7

Caption: Network pharmacology for genes determining cellular responsiveness to As2O3 using Ingenuity Pathway Analysis. Dashed and solid lines indicates indirect and direct interactions, respectively.
